A KEGG ortholog group

Pathways
  Proteoglycans in cancer (map05205)

Diseases
  Hereditary spherocytosis (H00230)

Functional classification
  KEGG Orthology (KO) > Brite Hierarchies > Protein families: signaling and cellular processes > Cytoskeleton proteins
  Cytoskeleton proteins > Eukaryotic cytoskeleton proteins > Intermediate filaments > Intermediate filament-binding proteins

This ortholog is ankyrin-1.
KEGG ortholog K10380
Symbol: ANK1

Genes in model organisms
  Homo sapiens (human): ANK1
  Mus musculus (house mouse): Ank2, Ank1, Ank3
  Rattus norvegicus (rat): Ank1
  Danio rerio (zebrafish): ank1b

Cross-references
  TC: 8.A.28.1.2

References
  Desmond PF et al. Identification of Small Ankyrin 1 as a Novel Sarco(endo)plasmic Reticulum Ca2+-ATPase 1 (SERCA1) Regulatory Protein in Skeletal Muscle. J Biol Chem 290:27854-67 (2015) doi:10.1074/jbc.M115.676585
